Proposed model of the role of the JAK-STAT signaling pathway in the development of FLHS in chickens
Effect of JAK-STAT pathway in regulation of fatty liver hemorrhagic syndrome in chickens. Yaling Zhu, et al. Anim Biosci. 2021 Jan;34(1):143-153. PMC7888496, F4

A proposed model of the role of the JAK-STAT signaling pathway in the development of FLHS in chickens. (A) IL6 and SOCS3 in macrophages inhibit IRS-1 induced inflammation, hyperglycaemia and insulin resistance. (B) A proposed model of the role of the JAK-STAT signaling pathway in the development of FLHS in chickens. In healthy chickens, leptin induces satiety and increases energy expenditure. While in FLHS affected chickens, the activity of leptin as satiety hormone is decreased due to leptin resistance by suppressor gene of SOC3, inducing the dysfunction of Jak-STAT signaling pathway and resulting in excessive amount of abdominal fat. FLHS, fatty liver hemorrhagic syndrome; IL-6, interleukin-6; SOCS3, suppressor of cytokine signaling-3; IRS-1, insulin receptor substrate 1.

Automatic matches of the figure's words to Homo sapiens gene names (unchecked): IL6, SOCS3, CNTF, PTPN1, JAK2, STAT3, PTPN2
